alachlor
Drosophila melanogaster, Comparative Toxicogenomics Database, MeSH C000188

Alachlor results in increased expression of mRNA:
- Hsp22 (PMID 16083854)

Alachlor results in increased mutagenesis of gene:
- w (PMID 7968576)
